Ubiquinone biosynthesis in Wigglesworthia glossinidia brevipalpis

Class: Cofactor biosynthesis

Member: 3-octaprenyl-4-hydroxybenzoate carboxy-lyase, gene ubiD (WIGBR1210), UniProt Q8D380, EC 4.1.1.98
  a 4-hydroxy-3-(all-trans-polyprenyl)benzoate + H(+) = a 2-(all-trans-polyprenyl)phenol + CO2 [RHEA:41680]
  Cofactors: prenylated FMN, Mn(2+)
  Location: Cell membrane; Peripheral membrane protein
  Evidence for the pathway: by sequence model
Member: Ubiquinone/menaquinone biosynthesis C-methyltransferase UbiE, gene ubiE (WIGBR1190), UniProt Q8D382, EC 2.1.1.163, 2.1.1.201
  a 2-demethylmenaquinol + S-adenosyl-L-methionine = a menaquinol + S-adenosyl-L-homocysteine + H(+) [RHEA:42640]
  a 2-methoxy-6-(all-trans-polyprenyl)benzene-1,4-diol + S-adenosyl-L-methionine = a 5-methoxy-2-methyl-3-(all-trans-polyprenyl)benzene-1,4-diol + S-adenosyl-L-homocysteine + H(+) [RHEA:28286]
  Evidence for the pathway: by sequence model
